Text mining of the figure suggests these Homo sapiens genes: AKT1, AKT2, AKT3, MIR4429, JAK2, RPE

Caption: Research hypothesis. GE mediates the miR-4429/JAK2 signaling axis through the AKT pathway to protect mitochondrial damage in RPE cells under hyperglycemia. GE, genipin; RPE, retinal pigment epithelial.
Paper: Genipin protects against mitochondrial damage of the retinal pigment epithelium under hyperglycemia through the AKT pathway mediated by the miR-4429/JAK2 signaling axis. Wenshuang Xu, et al. Ann Transl Med. 2022 May;10(10):587. PMC9201119, F12
Pathway figure: Genipin protects against mitochondrial damage of the retinal pigment epithelium under hyperglycemia through the AKT pathway mediated by the miR-4429/JAK2 signaling axis
